A human gene variant entry

Variations
mutations; OmimVar: 173110

Networks
TRH-TSH-TH signaling (nt06322)
GHRH-GH-IGF signaling (nt06324)

Diseases
Growth hormone deficiency (H00254)
Combined pituitary hormone deficiency (H02036)

This variant is POU1F1 mutation.
KEGG variant 5449v1, Homo sapiens
Type: Loss of function
Gene: POU1F1  pituitary-specific positive transcription factor 1 isoform alpha

References
Turton JP et al. Novel mutations within the POU1F1 gene associated with variable combined pituitary hormone deficiency. J Clin Endocrinol Metab 90:4762-70 (2005) PMID:15928241
